Ubiquitin E3 ligase (ASB6, TCEB1, TCEB2, CUL5, RNF7)

Organism: Homo sapiens

Subunits:
Ankyrin repeat and SOCS box protein 6 (ASB6, UniProt Q9NWX5). Probable substrate-recognition component of a SCF-like ECS (Elongin-Cullin-SOCS-box protein) E3 ubiquitin-protein ligase complex which mediates the ubiquitination and subsequent proteasomal degradation of target proteins.
Cullin-5 (CUL5, UniProt Q93034). Core component of multiple SCF-like ECS (Elongin-Cullin 2/5-SOCS-box protein) E3 ubiquitin-protein ligase complexes, which mediate the ubiquitination and subsequent proteasomal degradation of target proteins. As a scaffold protein may contribute to catalysis through positioning of the substrate and the ubiquitin- conjugating enzyme. The functional specificity of the E3 ubiquitin-protein ligase complex depends on the variable substrate recognition component. ECS(SOCS1) seems to direct ubiquitination of JAk2. Seems to be involved poteosomal degradation of p53/TP53 stimulated by adenovirus E1B-55 kDa protein. May form a cell surface vasopressin receptor
RING-box protein 2 (RNF7, UniProt Q9UBF6). Probable component of the SCF (SKP1-CUL1-F-box protein) E3 ubiquitin ligase complex which mediates the ubiquitination and subsequent proteasomal degradation of target proteins involved in cell cycle progression, signal transduction and transcription. Through the RING-type zinc finger, seems to recruit the E2 ubiquitination enzyme to the complex and brings it into close proximity to the substrate. Promotes the neddylation of CUL5 via its interaction with UBE2F. May play a role in protecting cells from apoptosis induced by redox agents.
Transcription elongation factor B polypeptide 1 (TCEB1, UniProt Q15369). SIII, also known as elongin, is a general transcription elongation factor that increases the RNA polymerase II transcription elongation past template-encoded arresting sites. Subunit A is transcriptionally active and its transcription activity is strongly enhanced by binding to the dimeric complex of the SIII regulatory subunits B and C (elongin BC complex).
Transcription elongation factor B polypeptide 2 (TCEB2, UniProt Q15370). SIII, also known as elongin, is a general transcription elongation factor that increases the RNA polymerase II transcription elongation past template-encoded arresting sites. Subunit A is transcriptionally active and its transcription activity is strongly enhanced by binding to the dimeric complex of the SIII regulatory subunits B and C (elongin BC complex).